serC regulon
Azorhizobium caulinodans ORS 571, RegPrecise 3

Biological process: Serine biosynthesis
Regulator family: RF00517
Regulog: serC - Rhizobiales
Regulator type: RNA regulatory element
Size: 2 genes in 1 operons
Method: comparative genomics reconstruction; positions are relative to the first gene's start codon

Regulated operons:
Operon serC-serA
  Element: CGCGGGACACTCCCC... at -50 (score 58.6)
  serC (AZC_0984): Phosphoserine aminotransferase (EC 2.6.1.52)
  serA (AZC_0985): D-3-phosphoglycerate dehydrogenase (EC 1.1.1.95)
